Curated chemical-gene interactions, Comparative Toxicogenomics Database (part 52 of 72)
Organism: Homo sapiens

- [[Gasoline co-treated with isobutyl alcohol] results in increased abundance of [the compound co-treated with Polycyclic Aromatic Hydrocarbons]] which results in increased expression of SFN mRNA (PMID 29432896)
- [Air Pollutants results in increased abundance of the compound] which results in decreased expression of SFR1 mRNA (PMID 37586242)
- [Air Pollutants results in increased abundance of the compound analog] which results in decreased expression of SFRP1 mRNA (PMID 38156290)
- [Air Pollutants results in increased abundance of the compound] which results in decreased expression of SFRP1 mRNA (PMID 38156290)
- [Air Pollutants results in increased abundance of the compound analog] which results in decreased expression of SFTA1P mRNA (PMID 38156290)
- [Air Pollutants results in increased abundance of the compound] which results in increased expression of SFTA1P mRNA (PMID 37586242)
- [[Gasoline co-treated with 1-Butanol] results in increased abundance of [the compound co-treated with Polycyclic Aromatic Hydrocarbons]] which results in decreased expression of SFTA1P mRNA (PMID 29432896)
- [[Gasoline co-treated with Ethanol] results in increased abundance of [the compound co-treated with Polycyclic Aromatic Hydrocarbons]] which results in decreased expression of SFTA1P mRNA (PMID 29432896)
- [[Gasoline co-treated with isobutyl alcohol] results in increased abundance of [the compound co-treated with Polycyclic Aromatic Hydrocarbons]] which results in decreased expression of SFTA1P mRNA (PMID 29432896)
- [Gasoline results in increased abundance of [the compound co-treated with Polycyclic Aromatic Hydrocarbons]] which results in decreased expression of SFTA1P mRNA (PMID 29432896)
- [Vehicle Emissions results in increased abundance of the compound] which results in decreased expression of SFTA1P mRNA (PMID 38156290)
- [Air Pollutants results in increased abundance of the compound] which results in increased expression of SFTA2 mRNA (PMID 37586242)
- [Air Pollutants results in increased abundance of the compound] which results in increased expression of SFTA3 mRNA (PMID 37586242)
- the compound affects the expression of and affects the localization of SFTPA1 protein (PMID 31449845)
- [Air Pollutants results in increased abundance of the compound] which results in increased expression of SFTPB mRNA (PMID 37586242)
- [Air Pollutants results in increased abundance of the compound] which results in increased expression of SFTPC mRNA (PMID 37586242)
- [Vehicle Emissions results in increased abundance of the compound] which results in decreased expression of SFTPC protein (PMID 34852269)
- [Air Pollutants results in increased abundance of the compound] which results in increased expression of SFTPD mRNA (PMID 37586242)
- [[Vehicle Emissions results in increased abundance of Air Pollutants] which results in increased abundance of the compound] which results in increased expression of SFTPD protein (PMID 37141245)
- [Air Pollutants results in increased abundance of the compound analog] which results in decreased expression of SFXN3 mRNA (PMID 38156290)
- [Air Pollutants results in increased abundance of the compound] which results in decreased expression of SFXN3 mRNA (PMID 38156290)
- [Air Pollutants results in increased abundance of the compound analog] which results in increased expression of SFXN4 mRNA (PMID 38156290)
- [Air Pollutants results in increased abundance of the compound] which results in increased expression of SFXN4 mRNA (PMID 38156290)
- [[Gasoline co-treated with isobutyl alcohol] results in increased abundance of [the compound co-treated with Polycyclic Aromatic Hydrocarbons]] which results in decreased expression of SFXN4 mRNA (PMID 29432896)
- [Air Pollutants results in increased abundance of the compound] which results in increased expression of SGCA mRNA (PMID 37586242)
- [Air Pollutants results in increased abundance of the compound] which results in decreased expression of SGK1 mRNA (PMID 38156290)
- [[Gasoline co-treated with Ethanol] results in increased abundance of [the compound co-treated with Polycyclic Aromatic Hydrocarbons]] which results in decreased expression of SGK1 mRNA (PMID 29432896)
- [Vehicle Emissions results in increased abundance of the compound] which results in increased expression of SGK3 mRNA (PMID 36877189)
- [Air Pollutants results in increased abundance of the compound] which results in decreased expression of SGMS1 mRNA (PMID 37586242)
- [Air Pollutants results in increased abundance of the compound] which results in decreased expression of SGO2 mRNA (PMID 37586242, 38156290)
- [Air Pollutants results in increased abundance of the compound] which results in decreased expression of SGPP1 mRNA (PMID 37586242)
- [Air Pollutants results in increased abundance of the compound] which results in decreased expression of SGPP2 mRNA (PMID 38156290)
- [Air Pollutants results in increased abundance of the compound] which results in increased expression of SGPP2 mRNA (PMID 37586242)
- [[Gasoline co-treated with 1-Butanol] results in increased abundance of [the compound co-treated with Polycyclic Aromatic Hydrocarbons]] which results in decreased expression of SGPP2 mRNA (PMID 29432896)
- [[Gasoline co-treated with isobutyl alcohol] results in increased abundance of [the compound co-treated with Polycyclic Aromatic Hydrocarbons]] which results in decreased expression of SGPP2 mRNA (PMID 29432896)
- [[Gasoline co-treated with 1-Butanol] results in increased abundance of [the compound co-treated with Polycyclic Aromatic Hydrocarbons]] which results in increased expression of SGSH mRNA (PMID 29432896)
- [[Gasoline co-treated with Ethanol] results in increased abundance of [the compound co-treated with Polycyclic Aromatic Hydrocarbons]] which results in increased expression of SGTA mRNA (PMID 29432896)
- [Air Pollutants results in increased abundance of the compound analog] which results in increased expression of SGTB mRNA (PMID 38156290)
- [Air Pollutants results in increased abundance of the compound] which results in decreased expression of SGTB mRNA (PMID 37586242)
- [Air Pollutants results in increased abundance of the compound] which results in increased expression of SGTB mRNA (PMID 38156290)
- [[Gasoline co-treated with 1-Butanol] results in increased abundance of [the compound co-treated with Polycyclic Aromatic Hydrocarbons]] which results in increased expression of SH2B3 mRNA (PMID 29432896)
- [[Gasoline co-treated with isobutyl alcohol] results in increased abundance of [the compound co-treated with Polycyclic Aromatic Hydrocarbons]] which results in increased expression of SH2B3 mRNA (PMID 29432896)
- [Air Pollutants results in increased abundance of the compound analog] which results in increased expression of SH2D5 mRNA (PMID 38156290)
- [Air Pollutants results in increased abundance of the compound] which results in increased expression of SH2D5 mRNA (PMID 38156290)
- [Air Pollutants results in increased abundance of the compound] which results in decreased expression of SH3BGRL mRNA (PMID 37586242, 38156290)
- [Air Pollutants results in increased abundance of the compound] which results in increased expression of SH3BGRL2 mRNA (PMID 38156290)
- [Air Pollutants results in increased abundance of the compound] which affects the methylation of and affects the expression of SH3GL2 mRNA (PMID 33212358)
- oxidized-L-alpha-1-palmitoyl-2-arachidonoyl-sn-glycero-3-phosphorylcholine promotes the reaction [the compound affects the expression of SH3GLB1 mRNA] (PMID 17655762)
- the compound promotes the reaction [oxidized-L-alpha-1-palmitoyl-2-arachidonoyl-sn-glycero-3-phosphorylcholine affects the expression of SH3GLB1 mRNA] (PMID 17655762)
- [Air Pollutants results in increased abundance of the compound] which results in increased expression of SH3GLB2 mRNA (PMID 37586242)
- [Air Pollutants results in increased abundance of the compound analog] which results in increased expression of SH3KBP1 mRNA (PMID 38156290)
- [Air Pollutants results in increased abundance of the compound] which results in decreased expression of SH3KBP1 mRNA (PMID 37586242)
- [Air Pollutants results in increased abundance of the compound] which results in increased expression of SH3KBP1 mRNA (PMID 38156290)
- [[Gasoline co-treated with 1-Butanol] results in increased abundance of [the compound co-treated with Polycyclic Aromatic Hydrocarbons]] which results in increased expression of SH3KBP1 mRNA (PMID 29432896)
- [Air Pollutants results in increased abundance of the compound analog] which results in decreased expression of SH3PXD2A mRNA (PMID 38156290)
- [Air Pollutants results in increased abundance of the compound] which results in decreased expression of SH3PXD2A mRNA (PMID 38156290)
- [[Gasoline co-treated with 1-Butanol] results in increased abundance of [the compound co-treated with Polycyclic Aromatic Hydrocarbons]] which results in increased expression of SH3PXD2A mRNA (PMID 29432896)
- [[Gasoline co-treated with Ethanol] results in increased abundance of [the compound co-treated with Polycyclic Aromatic Hydrocarbons]] which results in increased expression of SH3PXD2A mRNA (PMID 29432896)
- [Gasoline results in increased abundance of [the compound co-treated with Polycyclic Aromatic Hydrocarbons]] which results in increased expression of SH3PXD2A mRNA (PMID 29432896)
- [Air Pollutants results in increased abundance of the compound] which results in decreased expression of SH3PXD2B mRNA (PMID 38156290)
- [Air Pollutants results in increased abundance of the compound analog] which results in increased expression of SH3RF1 mRNA (PMID 38156290)
- [Air Pollutants results in increased abundance of the compound] which results in decreased expression of SH3RF1 mRNA (PMID 37586242)
- [Air Pollutants results in increased abundance of the compound] which results in increased expression of SH3RF1 mRNA (PMID 38156290)
- [Air Pollutants results in increased abundance of the compound] which results in decreased expression of SH3RF2 mRNA (PMID 38156290)
- [Air Pollutants results in increased abundance of the compound] which results in increased expression of SH3TC1 mRNA (PMID 38156290)
- [[Gasoline co-treated with 1-Butanol] results in increased abundance of [the compound co-treated with Polycyclic Aromatic Hydrocarbons]] which results in increased expression of SH3TC1 mRNA (PMID 29432896)
- [Air Pollutants results in increased abundance of the compound] which results in decreased expression of SH3TC2 mRNA (PMID 38156290)
- [Vehicle Emissions results in increased abundance of the compound] which results in increased expression of SH3YL1 mRNA (PMID 36877189)
- [Air Pollutants results in increased abundance of the compound] which results in increased expression of SHANK1 mRNA (PMID 37586242)
- [Vehicle Emissions results in increased abundance of the compound] which results in decreased expression of SHANK2 mRNA (PMID 36877189)
- [Air Pollutants results in increased abundance of the compound analog] which results in decreased expression of SHB mRNA (PMID 38156290)
- [Air Pollutants results in increased abundance of the compound] which results in decreased expression of SHB mRNA (PMID 38156290)
- [Air Pollutants results in increased abundance of the compound analog] which results in decreased expression of SHC1 mRNA (PMID 38156290)
- [Air Pollutants results in increased abundance of the compound] which results in decreased expression of SHC4 mRNA (PMID 37586242)
- [Air Pollutants results in increased abundance of the compound] which results in decreased expression of SHCBP1 mRNA (PMID 37586242)
- [Air Pollutants results in increased abundance of the compound] which affects the methylation of SHH gene (PMID 35835166)
- [Air Pollutants results in increased abundance of the compound analog] which results in increased expression of SHISA2 mRNA (PMID 38156290)
- [Air Pollutants results in increased abundance of the compound] which results in increased expression of SHISA2 mRNA (PMID 38156290)
- [Gasoline results in increased abundance of [the compound co-treated with Polycyclic Aromatic Hydrocarbons]] which results in increased expression of SHISA2 mRNA (PMID 29432896)
- [Vehicle Emissions results in increased abundance of the compound] which results in increased expression of SHISA2 mRNA (PMID 38156290)
- [Vehicle Emissions results in increased abundance of the compound] which results in increased expression of SHISA5 mRNA (PMID 36877189)
- [Air Pollutants results in increased abundance of the compound] which results in increased expression of SHISA7 mRNA (PMID 37586242)
- [Air Pollutants results in increased abundance of the compound] which results in decreased expression of SHISA8 mRNA (PMID 38200189)
- [Air Pollutants results in increased abundance of the compound] which results in decreased expression of SHISA9 mRNA (PMID 38156290)
- [Air Pollutants results in increased abundance of the compound] which results in increased expression of SHISAL1 mRNA (PMID 26382838)
- [Air Pollutants results in increased abundance of the compound] which results in increased expression of SHISAL2A mRNA (PMID 37586242)
- [Air Pollutants results in increased abundance of the compound] which results in increased expression of SHKBP1 mRNA (PMID 37586242)
- [Air Pollutants results in increased abundance of the compound] which results in decreased expression of SHLD2 mRNA (PMID 37586242)
- [Air Pollutants results in increased abundance of the compound] which results in decreased expression of SHMT1 mRNA (PMID 38156290)
- [Air Pollutants results in increased abundance of the compound analog] which results in increased expression of SHMT2 mRNA (PMID 38156290)
- [Air Pollutants results in increased abundance of the compound] which results in increased expression of SHMT2 mRNA (PMID 38156290)
- [[Gasoline co-treated with 1-Butanol] results in increased abundance of [the compound co-treated with Polycyclic Aromatic Hydrocarbons]] which results in increased expression of SHMT2 mRNA (PMID 29432896)
- [Gasoline results in increased abundance of [the compound co-treated with Polycyclic Aromatic Hydrocarbons]] which results in increased expression of SHMT2 mRNA (PMID 29432896)
- [Vehicle Emissions results in increased abundance of the compound] which results in increased expression of SHMT2 mRNA (PMID 36877189)
- [Air Pollutants results in increased abundance of the compound] which results in decreased expression of SHOC2 mRNA (PMID 37586242)
- [Air Pollutants results in increased abundance of the compound] which results in decreased expression of SHPK mRNA (PMID 38156290)
- [Air Pollutants results in increased abundance of the compound] which results in decreased expression of SHPRH mRNA (PMID 37586242)
- [Air Pollutants results in increased abundance of the compound] which affects the methylation of SHROOM3 gene (PMID 35835166)
- [Gasoline results in increased abundance of [the compound co-treated with Polycyclic Aromatic Hydrocarbons]] which results in increased expression of SHROOM4 mRNA (PMID 29432896)
- [Air Pollutants results in increased abundance of the compound] which results in decreased expression of SHTN1 mRNA (PMID 37586242)
- [Air Pollutants results in increased abundance of the compound] which results in decreased expression of SIDT2 mRNA (PMID 37586242, 38156290)
- [Air Pollutants results in increased abundance of the compound] which results in increased expression of SIGIRR mRNA (PMID 37586242)
- [Air Pollutants results in increased abundance of the compound] which results in increased expression of SIGLEC10 mRNA (PMID 37586242)
- [[Vehicle Emissions results in increased abundance of the compound] which co-treated with Allergens] results in increased expression of SIGLEC10 mRNA (PMID 38851342)
- [[Gasoline co-treated with 1-Butanol] results in increased abundance of [the compound co-treated with Polycyclic Aromatic Hydrocarbons]] which results in increased expression of SIK1 mRNA (PMID 29432896)
- oxidized-L-alpha-1-palmitoyl-2-arachidonoyl-sn-glycero-3-phosphorylcholine promotes the reaction [the compound affects the expression of SIL1 mRNA] (PMID 17655762)
- the compound promotes the reaction [oxidized-L-alpha-1-palmitoyl-2-arachidonoyl-sn-glycero-3-phosphorylcholine affects the expression of SIL1 mRNA] (PMID 17655762)
- [Air Pollutants results in increased abundance of the compound] which results in decreased expression of SIMC1 mRNA (PMID 37586242)
- [[Gasoline co-treated with 1-Butanol] results in increased abundance of [the compound co-treated with Polycyclic Aromatic Hydrocarbons]] which results in increased expression of SINHCAF mRNA (PMID 29432896)
- [[Gasoline co-treated with Ethanol] results in increased abundance of [the compound co-treated with Polycyclic Aromatic Hydrocarbons]] which results in decreased expression of SIP1 mRNA (PMID 29432896)
- [Air Pollutants results in increased abundance of the compound analog] which results in decreased expression of SIPA1 mRNA (PMID 38156290)
- [[Gasoline co-treated with 1-Butanol] results in increased abundance of [the compound co-treated with Polycyclic Aromatic Hydrocarbons]] which results in decreased expression of SIPA1 mRNA (PMID 29432896)
- [Vehicle Emissions results in increased abundance of the compound] which results in increased expression of SIPA1L1 mRNA (PMID 36877189)
- oxidized-L-alpha-1-palmitoyl-2-arachidonoyl-sn-glycero-3-phosphorylcholine promotes the reaction [the compound affects the expression of SIRPA mRNA] (PMID 17655762)
- the compound promotes the reaction [oxidized-L-alpha-1-palmitoyl-2-arachidonoyl-sn-glycero-3-phosphorylcholine affects the expression of SIRPA mRNA] (PMID 17655762)
- [Air Pollutants results in increased abundance of the compound] which results in decreased expression of SIRT1 mRNA (PMID 37586242)
- [Vehicle Emissions results in increased abundance of the compound] which results in decreased phosphorylation of SIRT1 protein (PMID 34852269)
- the compound results in decreased expression of and results in decreased activity of SIRT3 protein (PMID 27125970)
- SIRT3 protein inhibits the reaction [the compound results in decreased activity of SOD2 protein] (PMID 27125970)
- SIRT3 protein inhibits the reaction [the compound results in increased abundance of Reactive Oxygen Species] (PMID 27125970)
- SIRT3 protein inhibits the reaction [the compound results in increased expression of TNF protein] (PMID 27125970)
- [[Gasoline co-treated with 1-Butanol] results in increased abundance of [the compound co-treated with Polycyclic Aromatic Hydrocarbons]] which results in increased expression of SIVA1 mRNA (PMID 29432896)
- [Air Pollutants results in increased abundance of the compound analog] which results in decreased expression of SIX2 mRNA (PMID 38156290)
- [Air Pollutants results in increased abundance of the compound] which results in decreased expression of SIX2 mRNA (PMID 38156290)
- [Air Pollutants results in increased abundance of the compound] which results in decreased expression of SIX5 mRNA (PMID 38156290)
- [Air Pollutants results in increased abundance of the compound] which results in increased expression of SIX5 mRNA (PMID 37586242)
- [Air Pollutants results in increased abundance of the compound] which results in decreased expression of SKA1 mRNA (PMID 37586242)
- [Air Pollutants results in increased abundance of the compound] which results in decreased expression of SKA2 mRNA (PMID 37586242, 38156290)
- [Air Pollutants results in increased abundance of the compound] which results in decreased expression of SKA3 mRNA (PMID 37586242)
- [[Gasoline co-treated with Ethanol] results in increased abundance of [the compound co-treated with Polycyclic Aromatic Hydrocarbons]] which results in decreased expression of SKA3 mRNA (PMID 29432896)
- [Gasoline results in increased abundance of [the compound co-treated with Polycyclic Aromatic Hydrocarbons]] which results in decreased expression of SKA3 mRNA (PMID 29432896)
- [Air Pollutants results in increased abundance of the compound] which results in increased expression of SKAP1 mRNA (PMID 37586242)
- [Air Pollutants results in increased abundance of the compound] which results in decreased expression of SKIDA1 mRNA (PMID 38156290)
- [Air Pollutants results in increased abundance of the compound] which results in decreased expression of SKP1 mRNA (PMID 37586242)
- [Vehicle Emissions results in increased abundance of the compound] which results in increased expression of SKP1 mRNA (PMID 36877189)
- [Air Pollutants results in increased abundance of the compound] which results in decreased expression of SKP2 mRNA (PMID 38156290)
- [Air Pollutants results in increased abundance of the compound] which results in increased expression of SLAMF7 mRNA (PMID 37586242)
- [Air Pollutants results in increased abundance of the compound] which results in decreased expression of SLBP mRNA (PMID 37586242)
- [Air Pollutants results in increased abundance of the compound] which results in increased expression of SLC10A5 mRNA (PMID 38156290)
- [Air Pollutants results in increased abundance of the compound] which results in increased expression of SLC11A1 mRNA (PMID 37586242)
- [[Gasoline co-treated with isobutyl alcohol] results in increased abundance of [the compound co-treated with Polycyclic Aromatic Hydrocarbons]] which results in decreased expression of SLC11A2 mRNA (PMID 29432896)
- [Air Pollutants results in increased abundance of the compound analog] which results in decreased expression of SLC12A5 mRNA (PMID 38156290)
- [Air Pollutants results in increased abundance of the compound] which results in decreased expression of SLC12A5 mRNA (PMID 38156290)
- [Air Pollutants results in increased abundance of the compound analog] which results in increased expression of SLC12A7 mRNA (PMID 38156290)
- [Air Pollutants results in increased abundance of the compound] which results in increased expression of SLC12A7 mRNA (PMID 38156290)
- [Vehicle Emissions results in increased abundance of the compound] which results in increased expression of SLC12A7 mRNA (PMID 38156290)
- [Air Pollutants results in increased abundance of the compound] which results in decreased expression of SLC12A9 mRNA (PMID 38156290)
- [Air Pollutants results in increased abundance of the compound] which results in increased expression of SLC13A3 mRNA (PMID 38156290)
- [Air Pollutants results in increased abundance of the compound] which results in increased expression of SLC14A1 mRNA (PMID 38200189)
- [Air Pollutants results in increased abundance of the compound] which results in decreased expression of SLC15A3 mRNA (PMID 35653832)
- [Vehicle Emissions results in increased abundance of the compound] which results in decreased expression of SLC16A1 mRNA (PMID 36877189)
- [Air Pollutants results in increased abundance of the compound] which results in increased expression of SLC16A11 mRNA (PMID 37586242)
- [Air Pollutants results in increased abundance of the compound analog] which results in decreased expression of SLC16A12 mRNA (PMID 38156290)
- [Air Pollutants results in increased abundance of the compound] which results in decreased expression of SLC16A12 mRNA (PMID 38156290)
- [Air Pollutants results in increased abundance of the compound analog] which results in decreased expression of SLC16A14 mRNA (PMID 38156290)
- [Air Pollutants results in increased abundance of the compound] which results in decreased expression of SLC16A14 mRNA (PMID 37586242, 38156290)
- [[Gasoline co-treated with 1-Butanol] results in increased abundance of [the compound co-treated with Polycyclic Aromatic Hydrocarbons]] which results in decreased expression of SLC16A14 mRNA (PMID 29432896)
- [[Gasoline co-treated with Ethanol] results in increased abundance of [the compound co-treated with Polycyclic Aromatic Hydrocarbons]] which results in decreased expression of SLC16A14 mRNA (PMID 29432896)
- [Gasoline results in increased abundance of [the compound co-treated with Polycyclic Aromatic Hydrocarbons]] which results in decreased expression of SLC16A14 mRNA (PMID 29432896)
- [Air Pollutants results in increased abundance of the compound] which results in increased expression of SLC16A1-AS1 mRNA (PMID 38156290)
- [Air Pollutants results in increased abundance of the compound] which results in decreased expression of SLC16A2 mRNA (PMID 37586242, 38156290)
- [Air Pollutants results in increased abundance of the compound] which results in decreased expression of SLC16A3 mRNA (PMID 38156290)
- [Air Pollutants results in increased abundance of the compound] which results in decreased expression of SLC16A4 mRNA (PMID 37586242)
- [[Gasoline co-treated with 1-Butanol] results in increased abundance of [the compound co-treated with Polycyclic Aromatic Hydrocarbons]] which results in increased expression of SLC16A5 mRNA (PMID 29432896)
- [Air Pollutants results in increased abundance of the compound analog] which results in increased expression of SLC16A6 mRNA (PMID 38156290)
- [Air Pollutants results in increased abundance of the compound] which results in increased expression of SLC16A6 mRNA (PMID 32487172)
- [Air Pollutants results in increased abundance of the compound] which results in decreased expression of SLC16A7 mRNA (PMID 37586242)
- [Air Pollutants results in increased abundance of the compound] which results in increased expression of SLC16A9 mRNA (PMID 38156290)
- [Air Pollutants results in increased abundance of the compound] which results in decreased expression of SLC17A5 mRNA (PMID 37586242)
- [Air Pollutants results in increased abundance of the compound] which results in increased expression of SLC18A3 mRNA (PMID 37586242)
- [Air Pollutants results in increased abundance of the compound] which results in decreased expression of SLC18B1 mRNA (PMID 37586242)
- [Air Pollutants results in increased abundance of the compound] which results in decreased expression of SLC19A2 mRNA (PMID 37586242)
- [Air Pollutants results in increased abundance of the compound analog] which results in decreased expression of SLC1A3 mRNA (PMID 38156290)
- [Air Pollutants results in increased abundance of the compound] which results in decreased expression of SLC1A3 mRNA (PMID 38156290)
- [Air Pollutants results in increased abundance of the compound analog] which results in increased expression of SLC1A4 mRNA (PMID 38156290)
- [Air Pollutants results in increased abundance of the compound] which results in increased expression of SLC1A4 mRNA (PMID 38156290)
- [Air Pollutants results in increased abundance of the compound] which results in increased expression of SLC1A5 mRNA (PMID 37586242)
- [Gasoline results in increased abundance of [the compound co-treated with Polycyclic Aromatic Hydrocarbons]] which results in increased expression of SLC1A5 mRNA (PMID 29432896)
- [Air Pollutants results in increased abundance of the compound] which results in decreased expression of SLC20A1 mRNA (PMID 37586242)
- [Air Pollutants results in increased abundance of the compound] which results in increased expression of SLC20A1 mRNA (PMID 38156290)
- [[Gasoline co-treated with 1-Butanol] results in increased abundance of [the compound co-treated with Polycyclic Aromatic Hydrocarbons]] which results in increased expression of SLC20A1 mRNA (PMID 29432896)
- [Gasoline results in increased abundance of [the compound co-treated with Polycyclic Aromatic Hydrocarbons]] which results in increased expression of SLC20A1 mRNA (PMID 29432896)
- [Air Pollutants results in increased abundance of the compound analog] which results in increased expression of SLC22A15 mRNA (PMID 38156290)
- [Air Pollutants results in increased abundance of the compound] which results in decreased expression of SLC22A15 mRNA (PMID 37586242)
- [Air Pollutants results in increased abundance of the compound] which results in increased expression of SLC22A15 mRNA (PMID 38156290)
- [Air Pollutants results in increased abundance of the compound] which results in increased expression of SLC22A23 mRNA (PMID 37586242)
- [[Gasoline co-treated with 1-Butanol] results in increased abundance of [the compound co-treated with Polycyclic Aromatic Hydrocarbons]] which results in increased expression of SLC22A23 mRNA (PMID 29432896)
- [Vehicle Emissions results in increased abundance of the compound] which results in increased expression of SLC22A23 mRNA (PMID 36877189)
- [Air Pollutants results in increased abundance of the compound analog] which results in decreased expression of SLC22A3 mRNA (PMID 38156290)
- [Air Pollutants results in increased abundance of the compound] which results in decreased expression of SLC22A3 mRNA (PMID 38156290)
- [Air Pollutants results in increased abundance of the compound] which results in increased expression of SLC22A31 mRNA (PMID 37586242)
- [Air Pollutants results in increased abundance of the compound] which results in decreased expression of SLC22A4 mRNA (PMID 37586242)
- [Air Pollutants results in increased abundance of the compound analog] which results in decreased expression of SLC25A1 mRNA (PMID 38156290)
- [Air Pollutants results in increased abundance of the compound] which results in decreased expression of SLC25A1 mRNA (PMID 38156290)
- [Vehicle Emissions results in increased abundance of the compound] which affects the expression of SLC25A1 mRNA (PMID 36877189)
- [Air Pollutants results in increased abundance of the compound] which results in decreased expression of SLC25A10 mRNA (PMID 38156290)
- [Air Pollutants results in increased abundance of the compound] which results in decreased expression of SLC25A12 mRNA (PMID 38156290)
- [Air Pollutants results in increased abundance of the compound] which results in decreased expression of SLC25A17 mRNA (PMID 37586242)
- [Air Pollutants results in increased abundance of the compound] which results in decreased expression of SLC25A20 mRNA (PMID 37586242)

Compound: Particulate Matter (MeSH D052638)
